Candidate Homo sapiens genes, from OCR of the figure and alias matching: DROSHA, DICER1, FBXW7

Caption: In the canonical pathway (left), long primary miRNAs (pri-miRNAs) are transcribed by RNA polymerase II and are then capped and polyadenylated, forming RNA with a hairpin secondary structure. Cropping is the first step in the maturation mediated by the RNase III enzyme Drosha and produces a ∼65 nucleotide hairpin RNA with a 2-3 nucleotide overhang termed precursor—miRNA (pre-miRNA). pre-miRNA is recognized and exported into cytoplasm by the Exportin-5 (EXP5)-Ran-GTP complex for further processing by Dicer with its partner TAR RNA-binding protein (TRBP) and Arogonaute proteins 1-4 (AGO). Dicer processing generates the miRNA:miRNA* duplex. One strand of the miRNA duplex is selected to form the RNA-induced silencing complex (RISC), which mediates translation inhibition or mRNA degradation. In the non-canonical pathway (right), some miRNAs called mirtrons are embedded in short introns and bypass the Drosha procession. After the splicing and production of the mature mRNA, the excised intron is debranched and trimmed to generate the pre-miRNA that can be EXP5 and exported by EXP5-Ran-GTP complex, and then subsequently enter the canonical pathway for miRNAs biogenesis.
Paper: Noncoding RNAs in cancer and cancer stem cells. Tianzhi Huang, et al. Chin J Cancer. 2013 Nov;32(11):582-593. PMC3845549, F1
Pathway figure: Canonical and non-canonical miRNA biogenesis pathways
